sptan1 (ZFIN:ZDB-GENE-051113-60)
Organism: Danio rerio
Type: Gene Ontology causal activity model

Annotated activities:
- sptan1 acts causally upstream of or within clustering of voltage-gated sodium channels [PMID 17331725]
Other statements:
- sptan1 (located in node of Ranvier) [PMID 17331725]
- sptan1 (located in paranode region of axon) [PMID 17331725]